Pathway: UDP-N-acetyl-alpha-D-glucosamine biosynthesis
Organism: Yersinia pestis (strain Pestoides F)

Class: Nucleotide-sugar biosynthesis

Sub-pathway: N-acetyl-alpha-D-glucosamine 1-phosphate from alpha-D-glucosamine 6-phosphate (route II)
Step 2 of 2: Bifunctional protein GlmU, gene glmU (YPDSF_3916), UniProt A4TSJ5, EC 2.7.7.23, 2.3.1.157
  alpha-D-glucosamine 1-phosphate + acetyl-CoA = N-acetyl-alpha-D-glucosamine 1-phosphate + CoA + H(+) [RHEA:13725]
  N-acetyl-alpha-D-glucosamine 1-phosphate + UTP + H(+) = UDP-N-acetyl-alpha-D-glucosamine + diphosphate [RHEA:13509]
  Cofactors: Mg(2+)
  Location: Cytoplasm
  Function: Catalyzes the last two sequential reactions in the de novo biosynthetic pathway for UDP-N-acetylglucosamine (UDP-GlcNAc). The C-terminal domain catalyzes the transfer of acetyl group from acetyl coenzyme A to glucosamine-1-phosphate (GlcN-1-P) to produce N-acetylglucosamine-1-phosphate (GlcNAc-1-P), which is converted into UDP-GlcNAc by the transfer of uridine 5-monophosphate (from uridine 5-triphosphate), a reaction catalyzed by the N-terminal domain.
  Evidence for the pathway: by sequence model

Sub-pathway: UDP-N-acetyl-alpha-D-glucosamine from N-acetyl-alpha-D-glucosamine 1-phosphate
Step 1 of 1: Bifunctional protein GlmU, gene glmU (YPDSF_3916), UniProt A4TSJ5, EC 2.7.7.23, 2.3.1.157
  alpha-D-glucosamine 1-phosphate + acetyl-CoA = N-acetyl-alpha-D-glucosamine 1-phosphate + CoA + H(+) [RHEA:13725]
  N-acetyl-alpha-D-glucosamine 1-phosphate + UTP + H(+) = UDP-N-acetyl-alpha-D-glucosamine + diphosphate [RHEA:13509]
  Cofactors: Mg(2+)
  Location: Cytoplasm
  Function: Catalyzes the last two sequential reactions in the de novo biosynthetic pathway for UDP-N-acetylglucosamine (UDP-GlcNAc). The C-terminal domain catalyzes the transfer of acetyl group from acetyl coenzyme A to glucosamine-1-phosphate (GlcN-1-P) to produce N-acetylglucosamine-1-phosphate (GlcNAc-1-P), which is converted into UDP-GlcNAc by the transfer of uridine 5-monophosphate (from uridine 5-triphosphate), a reaction catalyzed by the N-terminal domain.
  Evidence for the pathway: by sequence model
